MNXR115894: L-fucose isomerase

Reaction: L-fuculose (MNXM1101253) = alpha-L-fucose (MNXM1364298)
Mass and charge balanced.
Compounds:
- L-fuculose (MNXM1101253; chebi:17617), C6H12O5, charge 0, SMILES C[C@H](O)[C@@H](O)[C@@H](O)C(=O)CO
- alpha-L-fucose (MNXM1364298; chebi:42548), C6H12O5, charge 0, SMILES C[C@@H]1O[C@@H](O)[C@@H](O)[C@H](O)[C@@H]1O
EC numbers: 5.3.1.25 (L-fucose isomerase); 5.3.1.3 (D-arabinose isomerase); 5.3.1.4 (L-arabinose isomerase)

The same reaction in each source database:
- BiGG FCI (L-fucose isomerase): L-fuculose = L-Fucose
- BiGG r0598 (L-Fucose ketol-isomerase Fructose and mannose metabolism): L-Fuculose = L-Fucose
- KEGG R03163 (L-fucose aldose-ketose-isomerase): L-Fucose <=> L-Fuculose
- MetaCyc FUCISOM-RXN: alpha-L-fucopyranose <=> L-fuculose
- Rhea 17233: L-fucose = L-fuculose
- SABIO-RK 2993: L-Fucose = L-Fuculose
- ModelSEED rxn02263 (L-fucose aldose-ketose-isomerase; L-Fucose ketol-isomerase; L-fucose isomerase; R03163): L-Fucose = L-Fuculose
- ModelSEED rxn19738 (L-fucose isomerase; FUCISOM-RXN.c; L-Fucose ketol-isomerase; L-fucose aldose-ketose-isomerase): L-Fucose = L-Fuculose
- ModelSEED rxn48181: alpha-L-fucopyranose = L-Fuculose
- VMH r0598: L-fucose => L-Fuculose
